Signalling family: PVR signalling
Organism: Homo sapiens
Source: CellChatDB v2

Ligand -> receptor pairs (+ joins subunits):
1. PVR -> CD226 (cell-cell contact; KEGG: hsa04514)
2. PVR -> TIGIT (cell-cell contact; KEGG: hsa04514)

Ligand-side genes: PVR (Poliovirus receptor)
Receptor genes: CD226 (CD226 antigen); TIGIT (T-cell immunoreceptor with Ig and ITIM domains)